MIR25 (Homo sapiens): relations recorded in Comparative Toxicogenomics Database
This database curates links between chemicals and genes. Its gene-to-gene pairs are inferred by rule, often only because both genes are linked to the same chemical, so the cited papers may not show a direct effect.

MIR25 controls expression of DHFR; NOX4 [PMID 35302183].
MIR25 has its expression controlled by SIDT2 [PMID 35302183, 37451322].
MIR25 is affected by 17beta-hydroxy-5alpha-androstan-3-one [PMID 25846647]; Licochalcone B [PMID 33647349]; N-acetylsphingosine [PMID 20145152]; Resveratrol [PMID 20637737, 23557933]; Zinc deficiency [PMID 22171008]; amsacrine [PMID 37451322]; arsenite(3-) [PMID 22728250]; benzo[a]pyrene [PMID 22048643, 27901495]; cisplatin [PMID 20145152, 24863737, 24880025, 27392435]; doxorubicin [PMID 26842497]; formaldehyde [PMID 21147603]; hydrogen peroxide [PMID 26339600]; hydroquinone [PMID 28733890, 35302183]; lead(0) [PMID 37386098]; ozone [PMID 24771714]; paraquat [PMID 28619522, 32741895]; progesterone [PMID 22950660]; sodium arsenite [PMID 28972549, 29207610].
MIR25 is in a complex with DHFR.